PCDHA9 (protocadherin alpha 9)
Signalling relations curated in SPIKE. Organism: Homo sapiens.

Interacts with: CRK [PMID 17474147]; AHSA1 [PMID 17474147]